p53 signaling pathway obtained from the DAVID Database
Propranolol induces hemangioma endothelial cell apoptosis via a p53-BAX mediated pathway. Tian-Hua Yao, et al. Mol Med Rep. 2018 Jul;18(1):684-694. PMC6059697, Figure 11

Text mining of the figure suggests these Homo sapiens genes: ATM, ATR, FAS, BID, MYC, BAX, PERP, MDM2, GDNF, TSC2, PTEN, SIAH1, COP1, E2F1
